YNL320W (SGD:S000005264)
Organism: Saccharomyces cerevisiae S288C
Type: Gene Ontology causal activity model

Annotated activities:
- YNL320W has no recorded biological process [GO_REF:0000015]
- YNL320W has no recorded molecular function [GO_REF:0000015]
Other statements:
- YNL320W (located in fungal-type vacuole) [PMID 26928762]
- YNL320W (located in mitochondrion) [PMID 16823961]